Pathway: UMP biosynthesis via de novo pathway
Organism: Mycobacterium leprae (strain Br4923)

Class: Pyrimidine metabolism

Sub-pathway: (S)-dihydroorotate from bicarbonate
Step 2 of 3: Aspartate carbamoyltransferase catalytic subunit, gene pyrB (MLBr00532), UniProt B8ZUL1, EC 2.1.3.2
  carbamoyl phosphate + L-aspartate = N-carbamoyl-L-aspartate + phosphate + H(+) [RHEA:20013]
  Evidence for the pathway: by sequence model

Sub-pathway: UMP from orotate
Step 2 of 2: Orotidine 5'-phosphate decarboxylase, gene pyrF (MLBr00537), UniProt B8ZUL5, EC 4.1.1.23
  orotidine 5'-phosphate + H(+) = UMP + CO2 [RHEA:11596]
  Evidence for the pathway: by sequence model
